A biochemical reaction

[Equation]
O-Phospho-L-serine + L-Glutamate <=> N-[(2S)-2-Amino-2-carboxyethyl]-L-glutamate + Orthophosphate

[Compounds]
Orthophosphate (C00009, H3PO4)
L-Glutamate (C00025, C5H9NO4)
O-Phospho-L-serine (C01005, C3H8NO6P)
N-[(2S)-2-Amino-2-carboxyethyl]-L-glutamate (C21559, C8H14N2O6)

[Substrate-product pairs]
L-Glutamate / N-[(2S)-2-Amino-2-carboxyethyl]-L-glutamate (RC00215)

[Pathways]
Biosynthesis of various siderophores (map00975)
Biosynthesis of various antibiotics (map00998)
Metabolic pathways (map01100)
Biosynthesis of secondary metabolites (map01110)

[Modules]
Staphyloferrin B biosynthesis, L-serine => staphyloferrin B (M00875)

The reaction described above: O-phospho-L-serine:L-glutamate N-(2S)-2-amino-2-carboxyethyltransferase
KEGG reaction R11705

[Enzymes]
N-(2-amino-2-carboxyethyl)-L-glutamate synthase (EC 2.5.1.140)

[Orthologs]
N-(2-amino-2-carboxyethyl)-L-glutamate synthase (sbnA, K21949)

[Cross-references]
RHEA: 52387
